Benzethonium (cpd30715) in ModelSEED biochemistry

formula C27H42NO2, charge 1, mass 412.0

Formed in:
- Benzethonium [inside] <=> Benzethonium [outside] (rxn39197)